Niddamycin
KEGG compound C12152

Properties:
- Formula: C39H63NO14
- Exact mass: 769.4249
- Mol weight: 769.91
- Sequence: 0 Mak  1 Mad  2 Mad  3 Man  4 Mte  5 Etk  6 Mxk  7 Man
- Type: PK
- Organism: Streptomyces caelestis
- Gene: 0-2 nidA1 [UP:O30764]; 3 nidA2 [UP:O30765]; 4,5 nidA3 [UP:O30766]; 6 nidA4 [UP:O30767]; 7 nidA5 [UP:O30768]

Pathways:
- Type I polyketide structures (map01052)

Classification:
- Lipids > PK  Polyketides > PK04 Macrolides and lactone polyketides

Cross-references:
- CAS: 20283-69-6
- PubChem: 14299
- ChEBI: 31908
- J-GLOBAL: J361.004G
